Koduru2022 - Lactobacillus plantarum JDM1 (BioModels MODEL2210190007): Cysteine and methionine metabolism
Organism: Lactiplantibacillus plantarum JDM1
29 reactions and 20 genes.

1. formylmethionine deformylase, EC 3.5.1.31
   N-Formyl-L-methionine + H2O → Formate + L-Methionine  (cytosol)
   Genes: COBRAProtein270 or COBRAProtein269

2. methionine adenosyltransferase, EC 2.5.1.6
   ATP + H2O + L-Methionine → S-Adenosyl-L-methionine + Phosphate + Diphosphate  (cytosol)
   Genes: COBRAProtein475

3. homocysteine S-methyltransferase, EC 2.1.1.10
   S-Adenosyl-L-methionine + L-Homocysteine → S-Adenosyl-L-homocysteine + H+ + L-Methionine  (cytosol)
   Genes: COBRAProtein382

4. adenosylhomocysteine nucleosidase, EC 3.2.2.9
   S-Adenosyl-L-homocysteine + H2O → Adenine + S-Ribosyl-L-homocysteine  (cytosol)
   Genes: COBRAProtein76

5. S-(5-deoxy-D-ribos-5-yl)-L-homocysteine homocysteine-lyase [(4S)-4,5-dihydroxypentan-2,3-dione-forming], EC 4.4.1.21
   S-Ribosyl-L-homocysteine → 4,5-dihydroxy-2,3-pentanedione + L-Homocysteine  (cytosol)
   Genes: COBRAProtein244

6. O-Acetyl-L-homoserine acetate-lyase (adding methanethiol), EC 4.2.99.10
   O-Acetyl-L-homoserine + Hydrogen sulfide ⇌ Acetate + H+ + L-Homocysteine  (cytosol)
   Genes: COBRAProtein474

7. O3-acetyl-L-serine:thiosulfate 2-amino-2-carboxyethyltransferase (reducing, L-cysteine-forming) O3-acetyl-L-serine acetate-lyase (thiosulfate-reducing, L-cysteine-forming), EC 2.5.1.49
   O-Acetyl-L-serine + H+ + Reduced thioredoxin + Thiosulfate ⇌ Acetate + L-Cysteine + Sulfite + Oxidized thioredoxin  (cytosol)
   Genes: COBRAProtein474

8. O-acetylhomoserine/O-acetylserine sulfhydrylase, EC 4.2.99.10
   O-Acetyl-L-homoserine + Methanethiol ⇌ Acetate + H+ + L-Methionine  (cytosol)
   Genes: COBRAProtein474

9. methionine g lyase, EC 4.4.1.11
   H2O + L-Methionine → 2-Oxobutanoate + Methanethiol + Ammonium  (cytosol)
   Genes: COBRAProtein185

10. methionine transaminase, EC 2.6.1.57
   2-Oxoglutarate + H+ + L-Methionine ⇌ 4-Methylthio-2-oxobutanoate + L-Glutamate  (cytosol)

11. aspartate transaminase, EC 2.6.1.3
   2-Oxoglutarate + L-Cysteine + H+ ⇌ L-Glutamate + Mercaptopyruvate  (cytosol)
   Genes: COBRAProtein117

12. 5 methyltetrahydropteroyltriglutamate homocysteine S methyltransferase, EC 2.1.1.14
   5mthglu3 + L-Homocysteine ⇌ L-Methionine + thglu3  (cytosol)
   Genes: COBRAProtein499

13. peptide-methionine (S)-S-oxide reductase, EC 1.8.4.11
   L-Methionine Sulfoxide + Reduced thioredoxin ⇌ H2O + L-Methionine + Oxidized thioredoxin  (cytosol)
   Genes: COBRAProtein817

14. O-acetylhomoserine lysase (L-cysteine), EC 4.2.99.9
   O-Acetyl-L-homoserine + L-Cysteine → Acetate + L-Cystathionine + H+  (cytosol)
   Genes: COBRAProtein476

15. cystathionine g-lyase, EC 4.4.1.1
   L-Cystathionine + H2O → 2-Oxobutanoate + L-Cysteine + Ammonium  (cytosol)
   Genes: COBRAProtein185 or COBRAProtein188 or COBRAProtein186 or COBRAProtein187

16. Tryptophanase L cysteine, EC 4.4.1.1
   L-Cysteine + H2O → Hydrogen sulfide + Ammonium + Pyruvate  (cytosol)
   Genes: COBRAProtein185

17. cysteine synthase, EC 2.5.1.47
   O-Acetyl-L-serine + Hydrogen sulfide → Acetate + L-Cysteine + H+  (cytosol)
   Genes: COBRAProtein184

18. O-Succinyl-L-homoserine succinate-lyase (adding cysteine), EC 4.2.99.9
   L-Cysteine + O-Succinyl-L-homoserine → L-Cystathionine + H+ + Succinate  (cytosol)
   Genes: COBRAProtein476

19. cystathionine b-lyase, EC 4.4.1.8
   L-Cystathionine + H2O → L-Homocysteine + Ammonium + Pyruvate  (cytosol)
   Genes: COBRAProtein185 or COBRAProtein188

20. methionine synthase, EC 2.1.1.13
   5-Methyltetrahydrofolate + L-Homocysteine → H+ + L-Methionine + 5,6,7,8-Tetrahydrofolate  (cytosol)
   Genes: COBRAProtein477 or COBRAProtein478

21. cystathionine beta-synthase, EC 4.2.1.22
   L-Homocysteine + L-Serine ⇌ L-Cystathionine + H2O  (cytosol)
   Genes: COBRAProtein184

22. S Adenosyl L methionine L homocysteine S methyltransferase, EC 2.1.1.10
   L-Homocysteine + S-Methyl-L-methionine → H+ + 2 L-Methionine  (cytosol)
   Genes: COBRAProtein382

23. O4-succinyl-L-homoserine:hydrogen sulfide S-(3-amino-3-carboxypropyl)transferase O-succinyl-L-homoserine succinate-lyase (adding hydrogen sulfide), EC 2.5.1.48
   Hydrogen sulfide + O-Succinyl-L-homoserine → H+ + L-Homocysteine + Succinate  (cytosol)
   Genes: COBRAProtein476

24. ribosylhomocysteinase, EC 3.2.1.148
   H2O + S-Ribosyl-L-homocysteine → L-Homocysteine + D-Ribose  (cytosol)

25. Acetyl-CoA:L-homoserine O-acetyltransferase, EC 2.3.1.31
   Acetyl-CoA + L-Homoserine ⇌ O-Acetyl-L-homoserine + Coenzyme A  (cytosol)
   Genes: COBRAProtein395

26. O-acetyl-L-homoserine acetate-lyase (L-homocysteine forming), EC 2.5.1.48
   O-Acetyl-L-homoserine + H+ + Reduced thioredoxin + Thiosulfate → Acetate + L-Homocysteine + Sulfite + Oxidized thioredoxin  (cytosol)
   Genes: COBRAProtein476

27. serine O-acetyltransferase, EC 2.3.1.30
   Acetyl-CoA + L-Serine ⇌ O-Acetyl-L-serine + Coenzyme A  (cytosol)
   Genes: COBRAProtein674

28. homoserine O-succinyltransferase, EC 2.3.1.46
   L-Homoserine + Succinyl-CoA → Coenzyme A + O-Succinyl-L-homoserine  (cytosol)
   Genes: COBRAProtein395

29. O-Succinyl-L-homoserine succinate-lyase (deaminating 2-oxobutanoate-forming), EC 2.5.1.48
   H2O + O-Succinyl-L-homoserine → 2-Oxobutanoate + H+ + Ammonium + Succinate  (cytosol)
   Genes: COBRAProtein476

Genes: COBRAProtein76, COBRAProtein184, COBRAProtein117, COBRAProtein185, COBRAProtein188, COBRAProtein186, COBRAProtein187, COBRAProtein244, COBRAProtein270, COBRAProtein269, COBRAProtein382, COBRAProtein395, COBRAProtein474, COBRAProtein475, COBRAProtein476, COBRAProtein477, COBRAProtein478, COBRAProtein499, COBRAProtein674, COBRAProtein817